MNXR106074: Resistance-Nodulation-Cell Division (RND)

Reaction: hydrogencarbonate (MNXM1094693) [side 1] + S-glutathionyl-ethacrynic-acid (MNXM162248) [side 1] + ursodeoxycholate (MNXM728837) [side 2] = hydrogencarbonate (MNXM1094693) [side 2] + S-glutathionyl-ethacrynic-acid (MNXM162248) [side 2] + ursodeoxycholate (MNXM728837) [side 1]
Mass and charge balanced. Transport between compartments.
Compounds:
- hydrogencarbonate (MNXM1094693; chebi:17544), CHO3, charge -1, SMILES [H]OC(=O)[O-]
- S-glutathionyl-ethacrynic-acid (MNXM162248; biggM:HC02201), C23H27Cl2N3O9S, charge 0, SMILES C=C(CC)C(=O)C1=C(Cl)C(Cl)=C(OCC(=O)SC[C@H](NC(=O)CC[C@H](N)C(=O)O)C(=O)NCC(=O)O)C=C1
- ursodeoxycholate (MNXM728837; chebi:78604), C24H39O4, charge -1, SMILES C[C@H](CCC(=O)[O-])[C@H]1CC[C@H]2[C@@H]3[C@@H](O)C[C@@H]4C[C@H](O)CC[C@]4(C)[C@H]3CC[C@]12C
EC numbers: 2.A.60.1.14

The same reaction in each source database:
- BiGG r2177 (Resistance-Nodulation-Cell Division (RND)): Bicarbonate [extracellular] + Ursodeoxycholate [cytosol] + S-glutathionyl-ethacrynic-acid [extracellular] = Bicarbonate [cytosol] + Ursodeoxycholate [extracellular] + S-glutathionyl-ethacrynic-acid [cytosol]
